Organism: Borrelia duttonii (strain Ly)

Sub-pathway: carbamoyl phosphate from L-arginine
Step 1 of 2: Arginine deiminase, gene arcA (BDU_854), UniProt B5RN40, EC 3.5.3.6
  L-arginine + H2O = L-citrulline + NH4(+) [RHEA:19597]
  Location: Cytoplasm
  Evidence for the pathway: by sequence model

Pathway: L-arginine degradation via ADI pathway (amino-acid degradation) in Borrelia duttonii (strain Ly).
